APOC4
Organism: Homo sapiens
Protein name: Apolipoprotein C-IV

Receptors in cell-cell communication lists:
1. VLDLR (Very low-density lipoprotein receptor): listed by CellTalkDB, LIANA consensus, LRdb, NicheNet v2, OmniPath ligrecextra; PMID 10996355